A compound

[Properties]
- Formula: C55H86O24
- Exact mass: 1130.5509
- Mol weight: 1131.25

[Classification]
- Phytochemical compounds > Terpenoids > Triterpenoids (C30) > Others
- Glycosides > O-glycosides > Saponins > Steroid
- Glycosides > O-glycosides > Saponins > Triterpenoid

The compound described above: Aescin
KEGG compound C08921
Also called: Escin

[Comment]
- Same as: D07912

[Cross-references]
- CAS: 6805-41-0
- PubChem: 11113
- ChEBI: 2500
- KNApSAcK: C00003497 C00030214
- J-GLOBAL: J300.869J
